Organism: Homo sapiens
Source: ImmPort immune gene lists

Genes (102):
- C3 (complement C3)
- C5 (complement C5)
- CAMP (cathelicidin antimicrobial peptide)
- CCL1 (C-C motif chemokine ligand 1)
- CCL11 (C-C motif chemokine ligand 11)
- CCL13 (C-C motif chemokine ligand 13)
- CCL14 (C-C motif chemokine ligand 14)
- CCL15 (C-C motif chemokine ligand 15)
- CCL15-CCL14 (CCL15-CCL14 readthrough (NMD candidate))
- CCL16 (C-C motif chemokine ligand 16)
- CCL17 (C-C motif chemokine ligand 17)
- CCL18 (C-C motif chemokine ligand 18)
- CCL19 (C-C motif chemokine ligand 19)
- CCL2 (C-C motif chemokine ligand 2)
- CCL20 (C-C motif chemokine ligand 20)
- CCL21 (C-C motif chemokine ligand 21)
- CCL22 (C-C motif chemokine ligand 22)
- CCL23 (C-C motif chemokine ligand 23)
- CCL24 (C-C motif chemokine ligand 24)
- CCL25 (C-C motif chemokine ligand 25)
- CCL26 (C-C motif chemokine ligand 26)
- CCL27 (C-C motif chemokine ligand 27)
- CCL28 (C-C motif chemokine ligand 28)
- CCL3 (C-C motif chemokine ligand 3)
- CCL3L1 (C-C motif chemokine ligand 3 like 1)
- CCL3L3 (C-C motif chemokine ligand 3 like 3)
- CCL3P1 (C-C motif chemokine ligand 3 pseudogene 1)
- CCL4 (C-C motif chemokine ligand 4)
- CCL4L1 (C-C motif chemokine ligand 4 like 1)
- CCL4L2 (C-C motif chemokine ligand 4 like 2)
- CCL5 (C-C motif chemokine ligand 5)
- CCL7 (C-C motif chemokine ligand 7)
- CCL8 (C-C motif chemokine ligand 8)
- CCN1 (cellular communication network factor 1)
- CKLF (chemokine like factor)
- CMA1 (chymase 1)
- CTSG (cathepsin G)
- CX3CL1 (C-X3-C motif chemokine ligand 1)
- CXCL1 (C-X-C motif chemokine ligand 1)
- CXCL10 (C-X-C motif chemokine ligand 10)
- CXCL11 (C-X-C motif chemokine ligand 11)
- CXCL12 (C-X-C motif chemokine ligand 12)
- CXCL13 (C-X-C motif chemokine ligand 13)
- CXCL14 (C-X-C motif chemokine ligand 14)
- CXCL16 (C-X-C motif chemokine ligand 16)
- CXCL17 (C-X-C motif chemokine ligand 17)
- CXCL2 (C-X-C motif chemokine ligand 2)
- CXCL3 (C-X-C motif chemokine ligand 3)
- CXCL5 (C-X-C motif chemokine ligand 5)
- CXCL6 (C-X-C motif chemokine ligand 6)
- CXCL8 (C-X-C motif chemokine ligand 8)
- CXCL9 (C-X-C motif chemokine ligand 9)
- DEFA1 (defensin alpha 1)
- DEFA3 (defensin alpha 3)
- DEFA5 (defensin alpha 5)
- DEFB1 (defensin beta 1)
- DEFB103B (defensin beta 103B)
- DEFB104A (defensin beta 104A)
- DEFB4A (defensin beta 4A)
- EDN1 (endothelin 1)
- EDN2 (endothelin 2)
- EDN3 (endothelin 3)
- FGF10 (fibroblast growth factor 10)
- FGF2 (fibroblast growth factor 2)
- HTN3 (histatin 3)
- LECT2 (leukocyte cell derived chemotaxin 2)
- PF4 (platelet factor 4)
- PF4V1 (platelet factor 4 variant 1)
- PLAU (plasminogen activator, urokinase)
- PPBP (pro-platelet basic protein)
- PPBPP1 (pro-platelet basic protein pseudogene 1)
- PROK2 (prokineticin 2)
- RNASE2 (ribonuclease A family member 2)
- SAA1 (serum amyloid A1)
- SAA2 (serum amyloid A2)
- SBDS (SBDS ribosome maturation factor)
- SEMA3A (semaphorin 3A)
- SEMA3B (semaphorin 3B)
- SEMA3C (semaphorin 3C)
- SEMA3D (semaphorin 3D)
- SEMA3E (semaphorin 3E)
- SEMA3F (semaphorin 3F)
- SEMA3G (semaphorin 3G)
- SEMA4A (semaphorin 4A)
- SEMA4B (semaphorin 4B)
- SEMA4C (semaphorin 4C)
- SEMA4D (semaphorin 4D)
- SEMA4F (ssemaphorin 4F)
- SEMA4G (semaphorin 4G)
- SEMA5A (semaphorin 5A)
- SEMA5B (semaphorin 5B)
- SEMA6A (semaphorin 6A)
- SEMA6B (semaphorin 6B)
- SEMA6C (semaphorin 6C)
- SEMA6D (semaphorin 6D)
- SEMA7A (semaphorin 7A (JohnMiltonHagen blood group))
- SLIT1 (slit guidance ligand 1)
- SLIT2 (slit guidance ligand 2)
- TNC (tenascin C)
- TYMP (thymidine phosphorylase)
- XCL1 (X-C motif chemokine ligand 1)
- XCL2 (X-C motif chemokine ligand 2)

Gene set: Chemokines
